Fatty Acids
Mesocricetus auratus, Comparative Toxicogenomics Database, MeSH D005227

Interactions in context:
- [Cajanus cajan extract results in increased expression of CPT1A mRNA] which results in decreased abundance of Fatty Acids (PMID 23287313)
